hsa-miR-3147
Mus musculus, miRTarBase

Content: experimentally tested microRNA to target interactions; genes are those of the organism named

Weak evidence from HITS-CLIP聽, PMID 24038734 (1):
- Dnajc6 (DnaJ heat shock protein family (Hsp40) member C6)
